A KEGG ortholog group

## Reactions catalysed
(R)-Mevalonate + ATP <=> (R)-Mevalonate 3-phosphate + ADP (R10779)

## Pathways
Terpenoid backbone biosynthesis (map00900)
Metabolic pathways (map01100)
Biosynthesis of secondary metabolites (map01110)

## Modules
C5 isoprenoid biosynthesis, mevalonate pathway, archaea (M00849)

## Functional classification
Enzymes > 2. Transferases > 2.7  Transferring phosphorus-containing groups > 2.7.1  Phosphotransferases with an alcohol group as acceptor > 2.7.1.185  mevalonate 3-kinase

The ortholog described above: mevalonate-3-kinase
KEGG ortholog K18689
EC: 2.7.1.185

## Cross-references
COG: COG3407

## References
Vinokur JM et al. Evidence of a novel mevalonate pathway in archaea. Biochemistry 53:4161-8 (2014) doi:10.1021/bi500566q
